GAD1+SLC32A1
Organism: Homo sapiens

Receptors in cell-cell communication lists:
GABBR1 (Gamma-aminobutyric acid type B receptor subunit 1): listed by OmniPath ligrecextra; PMID 32871173, 30541966
GABBR2 (Gamma-aminobutyric acid type B receptor subunit 2): listed by OmniPath ligrecextra; PMID 32871173, 30541966
GABRA1+GABRB2: listed by OmniPath ligrecextra; PMID 23038269, 34417930
GABRA1+GABRB2+GABRD: listed by OmniPath ligrecextra; PMID 23038269, 34417930
GABRA1+GABRB2+GABRG2: listed by OmniPath ligrecextra; PMID 23038269, 34417930
GABRA1+GABRB3: listed by OmniPath ligrecextra; PMID 23038269, 34417930
GABRA1+GABRB3+GABRG2: listed by OmniPath ligrecextra; PMID 23038269, 34417930
GABRA2+GABRB3+GABRG2: listed by OmniPath ligrecextra; PMID 23038269, 34417930
GABRA3+GABRB3+GABRE: listed by OmniPath ligrecextra; PMID 23038269, 34417930
GABRA3+GABRB3+GABRG2: listed by OmniPath ligrecextra; PMID 23038269, 34417930
GABRA3+GABRB3+GABRQ: listed by OmniPath ligrecextra; PMID 23038269, 34417930
GABRA4+GABRB2+GABRD: listed by OmniPath ligrecextra; PMID 23038269, 34417930
GABRA4+GABRB3+GABRD: listed by OmniPath ligrecextra; PMID 23038269, 34417930
GABRA4+GABRB3+GABRG2: listed by OmniPath ligrecextra; PMID 23038269, 34417930
GABRA5+GABRB3+GABRG2: listed by OmniPath ligrecextra; PMID 23038269, 34417930
GABRA6+GABRB3+GABRD: listed by OmniPath ligrecextra; PMID 23038269, 34417930
GABRA6+GABRB3+GABRG2: listed by OmniPath ligrecextra; PMID 23038269, 34417930